MNXR206102: reaction in the MetaNetX namespace

Reaction: D-glucuronate + metronidazole = Metronidazole Beta-D-Glucuronide + H2O
Mass and charge balanced.
Compounds:
- D-glucuronate (MNXM1105765; chebi:58720), C6H9O7, charge -1, SMILES O=C([O-])[C@H]1OC(O)[C@H](O)[C@@H](O)[C@@H]1O
- metronidazole (MNXM61985; chebi:6909), C6H9N3O3, charge 0, SMILES CC1=NC=C([N+](=O)[O-])N1CCO
- Metronidazole Beta-D-Glucuronide (MNXM1560684; vmhM:mtz_glc), C12H16N3O9, charge -1, SMILES CC1=NC=C([N+](=O)[O-])N1CCO[C@H]1O[C@@H](C(=O)[O-])[C@@H](O)[C@@H](O)[C@@H]1O
- H2O (WATER; mnx:WATER), H2O, charge 0, SMILES [H]O[H]

The same reaction in each source database:
- VMH MTZ_GLC_GLCAASE: Water + Metronidazole Beta-D-Glucuronide => D-glucuronate + Metronidazole
- VMH MTZ_GLC_GLCAASEe: Water + Metronidazole Beta-D-Glucuronide => D-glucuronate + Metronidazole
- VMH MTZ_GLC_GLCAASEepp: Water + Metronidazole Beta-D-Glucuronide => D-glucuronate + Metronidazole
